MNXR142858: Spermidine monoaldehyde 1 exchange

Reaction: N-(4-aminobutyl)-3-aminopropanal (MNXM162714) [side 1] = N-(4-aminobutyl)-3-aminopropanal (MNXM162714) [side 2]
Mass and charge balanced. Transport between compartments.
Compounds:
- N-(4-aminobutyl)-3-aminopropanal (MNXM162714; chebi:183796), C7H18N2O, charge 2, SMILES [NH3+]CCCC[NH2+]CCC=O

The same reaction in each source database:
- BiGG EX_CE1939_e (Spermidine monoaldehyde 1 exchange): Spermidine monoaldehyde 1 [model boundary] = Spermidine monoaldehyde 1 [extracellular]
